# T-box(Thr) regulon

Organism: Clostridium hiranonis DSM 13275
Source: RegPrecise 3
Regulator type: RNA regulatory element
Size: 1 genes in 1 operons
Method: comparative genomics reconstruction; positions are relative to the first gene's start codon

Regulated operons:
Operon thrZ
  Element: TATTAGCGATGAAAA... at -308 (score 106.8)
  thrZ (CLOHIR_01888): Threonyl-tRNA synthetase (EC 6.1.1.3)

Biological process: Amino acid metabolism
Effector: Thr-tRNA
Regulator family: RF00230
Regulog: T-box(Thr) - Clostridiaceae
